Pathway: L-lysine biosynthesis via DAP pathway
Organism: Citrobacter koseri (strain ATCC BAA-895 / CDC 4225-83 / SGSC4696)

Class: Amino-acid biosynthesis

Sub-pathway: (S)-tetrahydrodipicolinate from L-aspartate
Step 4 of 4: 4-hydroxy-tetrahydrodipicolinate reductase, gene dapB (CKO_03354), UniProt A8ALS4, EC 1.17.1.8
  (S)-2,3,4,5-tetrahydrodipicolinate + NAD(+) + H2O = (2S,4S)-4-hydroxy-2,3,4,5-tetrahydrodipicolinate + NADH + H(+) [RHEA:35323]
  (S)-2,3,4,5-tetrahydrodipicolinate + NADP(+) + H2O = (2S,4S)-4-hydroxy-2,3,4,5-tetrahydrodipicolinate + NADPH + H(+) [RHEA:35331]
  Location: Cytoplasm
  Evidence for the pathway: by sequence model

Sub-pathway: LL-2,6-diaminopimelate from (S)-tetrahydrodipicolinate (succinylase route)
Step 1 of 3: 2,3,4,5-tetrahydropyridine-2,6-dicarboxylate N-succinyltransferase, gene dapD (CKO_03203), UniProt A8ALC4, EC 2.3.1.117
  (S)-2,3,4,5-tetrahydrodipicolinate + succinyl-CoA + H2O = (S)-2-succinylamino-6-oxoheptanedioate + CoA [RHEA:17325]
  Location: Cytoplasm
  Evidence for the pathway: by sequence model
Step 3 of 3: Succinyl-diaminopimelate desuccinylase, gene dapE (CKO_00316), UniProt A8ADB6, EC 3.5.1.18
  N-succinyl-(2S,6S)-2,6-diaminopimelate + H2O = (2S,6S)-2,6-diaminopimelate + succinate [RHEA:22608]
  Cofactors: Zn(2+), Co(2+)
  Function: Catalyzes the hydrolysis of N-succinyl-L,L-diaminopimelic acid (SDAP), forming succinate and LL-2,6-diaminopimelate (DAP), an intermediate involved in the bacterial biosynthesis of lysine and meso-diaminopimelic acid, an essential component of bacterial cell walls.
  Evidence for the pathway: by sequence model
